Pathway figure: Aldose Reductase Inhibition Alleviates Hyperglycemic Effects on Human Retinal Pigment Epithelial Cells
Paper: Aldose Reductase Inhibition Alleviates Hyperglycemic Effects on Human Retinal Pigment Epithelial Cells. Kun-Che Chang, et al. Chem Biol Interact. ;234:254-260. PMC4402120, F6
Candidate Homo sapiens genes, from OCR of the figure and alias matching: AR, TNF, ARIH1

Caption: Metabolism of excess glucose through the AR polyol pathway induces ROS production, leading to ER stress, mitochondria damage, and RPE cell death. Inhibition of AR by BGG protects against these downstream effects. Furthermore, blockade of AR in RMG reduces the production of TNF-α, which could otherwise induce apoptosis of RPE through a paracrine mechanism.
